One subsystem of iCstr1115FB23 (BioModels MODEL2304270002), a genome-scale metabolic model of Corynebacterium striatum: 1 reaction and 1 gene.

- H2O + NAD+ + Phenylacetaldehyde <-> 2 H+ + NADH + Phenylacetic acid in the default. Aldehyde dehydrogenase (phenylacetaldehyde, NAD) (EC 1.2.1.39, 1.2.1.5), encoded by exaC.

Subsystem: Styrene degradation